TOP3/SGS1-dependent telomere-telomere recombination
Organism: Saccharomyces cerevisiae S288C
Type: Gene Ontology causal activity model

Activities:
1. DNA helicase activity, enabled by SGS1 [direct assay: PMID 9545297]
   part of: telomere maintenance via recombination [PMID 16546998]
2. DNA topoisomerase activity, enabled by TOP3 [direct assay: PMID 22885009]
   part of: telomere maintenance via recombination [PMID 16546998]

Gene products: SGS1, TOP3